microRNA: hsa-miR-492
Species: Mus musculus
Database: miRTarBase
Content: experimentally tested microRNA to target interactions; genes are those of the organism named

Weak evidence from HITS-CLIP聽, PMID 24038734 (1):
- Tnfrsf10b (tumor necrosis factor receptor superfamily, member 10b)
